Sipa1l1: innate immunity interactions
Curated in InnateDB. Organism: Mus musculus.

- Eed interacts with Sipa1l1 (physical association). coimmunoprecipitation, stem cell, embryo, PMID 24457600; affinity chromatography technology, PMID 24457600